Pathway: 1,6-anhydro-N-acetylmuramate degradation
Organism: Coxiella burnetii (strain RSA 493 / Nine Mile phase I)

Class: Amino-sugar metabolism

Member: Anhydro-N-acetylmuramic acid kinase, gene anmK (CBU_0179), UniProt Q83EX9, EC 2.7.1.170
  1,6-anhydro-N-acetyl-beta-muramate + ATP + H2O = N-acetyl-D-muramate 6-phosphate + ADP + H(+) [RHEA:24952]
  Function: Catalyzes the specific phosphorylation of 1,6-anhydro-N-acetylmuramic acid (anhMurNAc) with the simultaneous cleavage of the 1,6-anhydro ring, generating MurNAc-6-P. Is required for the utilization of anhMurNAc either imported from the medium or derived from its own cell wall murein, and thus plays a role in cell wall recycling.
  Evidence for the pathway: by sequence model
